Organism: Coprinopsis cinerea okayama7#130
Core enzymes: TC (Class1)

Genes, in cluster order
- cop4 (CC1G_06441; XP_001836356.1; 345 aa, -): terpene synthase Cop4

References: PMID 19400802, doi:10.1111/j.1365-2958.2009.06717.x

The cluster makes delta-cadinene (FunBGCs FBGC00451).